RHEA:81927: mogroside IIIE + UDP-alpha-D-glucose = siamenoside I + UDP + H(+)

Left side:
- mogroside IIIE: CHEBI:232044; formula C48H82O19, charge 0; SMILES C[C@H](CC[C@@H](O[C@@H]1O[C@H](CO)[C@@H](O)[C@H](O)[C@H]1O[C@@H]1O[C@H](CO)[C@@H](O)[C@H](O)[C@H]1O)C(C)(C)O)[C@H]1CC[C@@]2(C)[C@@H]3CC=C4[C@@H](CC[C@H](O[C@@H]5O[C@H](CO)[C@@H](O)[C@H](O)[C@H]5O)C4(C)C)[C@]3(C)[C@H](O)C[C@]12C
- UDP-alpha-D-glucose [UDP-α-D-glucose(2−)]: CHEBI:58885; formula C15H22N2O17P2, charge -2; SMILES O=c1ccn([C@@H]2O[C@H](COP(=O)([O-])OP(=O)([O-])O[C@H]3O[C@H](CO)[C@@H](O)[C@H](O)[C@H]3O)[C@@H](O)[C@H]2O)c(=O)[nH]1
Right side:
- siamenoside I: CHEBI:228908; formula C54H92O24, charge 0; SMILES C[C@H](CC[C@@H](O[C@@H]1O[C@H](CO[C@@H]2O[C@H](CO)[C@@H](O)[C@H](O)[C@H]2O)[C@@H](O)[C@H](O)[C@H]1O[C@@H]1O[C@H](CO)[C@@H](O)[C@H](O)[C@H]1O)C(C)(C)O)[C@H]1CC[C@@]2(C)[C@@H]3CC=C4[C@@H](CC[C@H](O[C@@H]5O[C@H](CO)[C@@H](O)[C@H](O)[C@H]5O)C4(C)C)[C@]3(C)[C@H](O)C[C@]12C
- UDP [UDP(3−)]: CHEBI:58223; formula C9H11N2O12P2, charge -3; SMILES O=c1ccn([C@@H]2O[C@H](COP(=O)([O-])OP(=O)([O-])[O-])[C@@H](O)[C@H]2O)c(=O)[nH]1
- H(+) [hydron]: CHEBI:15378; formula H, charge 1; SMILES [H+]
Reaction SMILES (left to right): [H][C@@]12CC=C3C(C)(C)[C@@H](O[C@@H]4O[C@H](CO)[C@@H](O)[C@H](O)[C@H]4O)CC[C@@]3([H])[C@]1(C)[C@H](O)C[C@@]1(C)[C@@]2(C)CC[C@]1([H])[C@H](C)CC[C@@H](O[C@@H]1O[C@H](CO)[C@@H](O)[C@H](O)[C@H]1O[C@@H]1O[C@H](CO)[C@@H](O)[C@H](O)[C@H]1O)C(C)(C)O.O=C1C=CN([C@@H]2O[C@H](COP(=O)([O-])OP(=O)([O-])O[C@H]3O[C@H](CO)[C@@H](O)[C@H](O)[C@H]3O)[C@@H](O)[C@H]2O)C(=O)N1>>[H][C@@]12CC=C3C(C)(C)[C@@H](O[C@@H]4O[C@H](CO)[C@@H](O)[C@H](O)[C@H]4O)CC[C@@]3([H])[C@]1(C)[C@H](O)C[C@@]1(C)[C@@]2(C)CC[C@]1([H])[C@H](C)CC[C@@H](O[C@@H]1O[C@H](CO[C@@H]2O[C@H](CO)[C@@H](O)[C@H](O)[C@H]2O)[C@@H](O)[C@H](O)[C@H]1O[C@@H]1O[C@H](CO)[C@@H](O)[C@H](O)[C@H]1O)C(C)(C)O.O=C1C=CN([C@@H]2O[C@H](COP(=O)([O-])OP(=O)([O-])[O-])[C@@H](O)[C@H]2O)C(=O)N1.[H+]
Status: approved, chemically balanced.

Enzymes curated in Swiss-Prot (3 proteins, 1 organisms):
- Siraitia grosvenorii (Monk's fruit) (Momordica grosvenorii): UGT94-289-3, Mogroside IIIx synthase (P0DO67; physiological direction left-to-right; experimental; PMID:27821754, PMID:37375251); UGT94-289-1, Mogroside IIIx synthase (P0DO71; physiological direction left-to-right; experimental; PMID:27821754); UGT94-289-2, Mogroside IIIx synthase (P0DO72; physiological direction left-to-right; experimental; PMID:27821754)

Literature: PMID:36248741, PMID:27821754
